Pathway figure: GTPase-Dependent Mitochondrial Dynamins in Heart Diseases
Paper: Role of GTPase-Dependent Mitochondrial Dynamins in Heart Diseases. Jiangen Liu, et al. Front Cardiovasc Med. 2021;8:720085. PMC8514750, F5
Text mining of the figure suggests these Homo sapiens genes: SIRT3, OPA1, OMA1
Text mining of the figure suggests these Mus musculus genes: Sirt3, Opa1, Oma1

Caption: Cell signal transduction pathway acting on OPA1 and its role in heart disease.
